Organism: Homo sapiens

Regulation collected from pathway and interaction resources:
MYC (Myc proto-oncogene protein) activates [this gene product] [SPIKE; PMID 17093053]
AR (Androgen receptor) regulates transcription of [this gene product] [HTRIdb; PMID 20610535]
CTCF (Transcriptional repressor CTCF) induces transcription of [this gene product] [DoRothEA-A, ORegAnno, PAZAR, DoRothEA confidence A; PMID 22951020]
Binding partners, no direction known: HCFC1 [ELM, LMPID; PMID 18343819]

Intercellular roles and location: intracellular

Target: PPRC1
Identifier: Q5VV67
Protein name: Peroxisome proliferator-activated receptor gamma coactivator-related protein 1